Tiliacorine
KEGG compound C09667

[Properties]
  Formula: C36H36N2O5
  Exact mass: 576.2624
  Mol weight: 576.68

[Classification]
  Phytochemical compounds > Alkaloids > Alkaloids derived from tyrosine > Isoquinoline alkaloids

[Cross-references]
  CAS: 27073-72-9
  PubChem: 11857
  KNApSAcK: C00001925
  NIKKAJI: J2.388.169A
